Pathway figure: Average rate constants and flux distribution of apo B lipoproteins in response to the diet high in complex carbohydrate (CHO diet; A) and in response to the diet high in monounsaturated fat (MUFA diet; B) in 12 subjects
Paper: Dietary monounsaturated fat activates metabolic pathways for triglyceride-rich lipoproteins that involve apolipoproteins E and C-III. Chunyu Zheng, et al. Am J Clin Nutr. ;88(2):272-281. PMC2547880, F6
Candidate Mus musculus genes, from OCR of the figure and alias matching: Apob, ci, Eci1

Caption: Average rate constants and flux distribution of apo B lipoproteins in response to the diet high in complex carbohydrate (CHO diet; A) and in response to the diet high in monounsaturated fat (MUFA diet; B) in 12 subjects. Ovals represent apo B lipoprotein fractions separated by apo C-III and apo E contents and by density; the numbers inside the ovals indicate the plasma pool sizes (mg). The dotted lines represent the direct secretion into plasma of each lipoprotein type, and the numbers next to the dotted lines indicate the percentages of total apo B secretion into each fraction. The solid arrows connecting the 2 plasma lipoprotein compartments represent the lipolytic conversion from the originating compartment to the receiving compartment. Arrows exiting a compartment without going into another compartment represent direct removal pathways. Numbers next to these conversion or removal pathways indicate the average rate constant (pools/d) of each pathway, and percentages inside parentheses indicate the mean relative proportion of apo B flux rates out of each originating compartment (n = 12). *Significant difference between the CHO and the MUFA diets, P < 0.05 (paired t test).
